Benzo[a]pyrene-cis-7,8-dihydrodiol (cpd19541) in ModelSEED biochemistry

formula C20H14O2, charge 0, mass 286.0; SMILES O[C@@H]1c2cc3ccc4cccc5ccc(c2C=C[C@@H]1O)c3c45; InChIKey YDXRLMMGARHIIC-FXAWDEMLSA-N

KEGG C18275

Formed in:
- H2O + Benzo[a]pyrene-7,8-oxide <=> Benzo[a]pyrene-cis-7,8-dihydrodiol (rxn15651, EC 3.3.2.9)
- NADH + O2 + H+ + Benzpyrene => NAD + Benzo[a]pyrene-cis-7,8-dihydrodiol (rxn16022, EC 1.14.12.-)
Consumed in:
- GSH + Benzo[a]pyrene-cis-7,8-dihydrodiol <=> H2O + 7,8-Dihydro-7-hydroxy-8-S-glutathionyl-benzo[a]pyrene (rxn15652, EC 2.5.1.18)
- NADPH + O2 + H+ + Benzo[a]pyrene-cis-7,8-dihydrodiol => H2O + NADP + Benzo[a]pyrene-7,8-dihydrodiol-9,10-oxide (rxn15653, EC 1.14.14.1)
- O2 + Benzo[a]pyrene-cis-7,8-dihydrodiol => 3 H+ + cis-4-(7-Hydroxtpyren-8-yl)-2-oxobut-3-enoate (rxn16044)